Pathway figure: Hepcidin regulation of iron homeostatsis and the ability of the ferroportin antibody (LY2928057) and BMP6 antibody (LY3113593) to control the hepcidin–ferroportin pathway
Paper: Targeting the hepcidin–ferroportin pathway in anaemia of chronic kidney disease. Matthew Sheetz, et al. Br J Clin Pharmacol. 2019 May;85(5):935-948. PMC6475730, Figure 1
Text mining of the figure suggests these Homo sapiens genes: BMP6

Caption: Hepcidin regulation of iron homeostatsis and the ability of the ferroportin antibody (LY2928057) and BMP6 antibody (LY3113593) to control the hepcidin–ferroportin pathway. BMP, bone morphogenic protein; BMPR, BMP receptor; BMP‐RE, BMP receptor response element; HJV, haemojuvelin
